# PPP3CA
Organism: Homo sapiens
Identifier: Q08209
Protein name: Protein phosphatase 3 catalytic subunit alpha

Regulation collected from pathway and interaction resources:
- RCAN1 (Calcipressin-1) inhibits PPP3CA [ELM, HINT, HPRD, Lit-BM-17, SIGNOR, SPIKE; PMID 32936779, 10861295, 33961781, 12063245, 23118980, 26186194, 12554096]
- CALM1 (Calmodulin-1) activates PPP3CA [HINT, SIGNOR, Wang; PMID 18384083, 19404396, 25144868, 35271311, 11796223]
- CALM3 (Calmodulin-3) activates PPP3CA [HINT, SIGNOR, Wang; PMID 33961781, 35271311, 11796223]
- CASP3 (Caspase-3) activates PPP3CA [HPRD, SPIKE, Wang; PMID 11478781, 16189514]
- PRKCZ (Protein kinase C zeta type) acts on PPP3CA [HPRD, PhosphoPoint, SPIKE; PMID 12021260, 16189514]
- SOD1 (Superoxide dismutase [Cu-Zn]) activates PPP3CA [HPRD, KEGG, SPIKE; PMID 11513882, 16189514]
- CABIN1 (Calcineurin-binding protein cabin-1) inhibits PPP3CA [HPRD, Wang; PMID 11714752]
- CALM2 (Calmodulin-2) activates PPP3CA [SIGNOR, Wang; PMID 11796223]
- EIF2AK3 (Eukaryotic translation initiation factor 2-alpha kinase 3) inhibits PPP3CA [SIGNOR; PMID 20700529]
- FKBP4 (Peptidyl-prolyl cis-trans isomerase FKBP4) inhibits PPP3CA [SPIKE; PMID 20489733]
- TRIM63 (E3 ubiquitin-protein ligase TRIM63) inhibits PPP3CA [SIGNOR; PMID 24526353]
- Signalling regulators without a cited paper, each activates PPP3CA: CALML3, CALML5, CAMK2B, GLMN, MTOR, MYB, PLCG2 [Wang]; CALML6, PLCG1 [KEGG, Wang]
- CREB1 (Cyclic AMP-responsive element-binding protein 1) induces transcription of PPP3CA [NTNU.Curated, Pavlidis2021, ReMap, DoRothEA confidence D; PMID 18819928, 19632997]
- FOXP3 (Forkhead box protein P3) regulates transcription of PPP3CA [HTRIdb; PMID 20554955]
- SRF (Serum response factor) induces transcription of PPP3CA [NTNU.Curated, Pavlidis2021; PMID 19542562]
- TAL1 (T-cell acute lymphocytic leukemia protein 1) induces transcription of PPP3CA [DoRothEA-A, HOCOMOCO, HTRI, HTRIdb, PAZAR, DoRothEA confidence A; PMID 20028976]
- hsa-miR-145 targets the mRNA of PPP3CA [miRTarBase, miRecords, ncRDeathDB; PMID 19915607]
- hsa-miR-145-3p targets the mRNA of PPP3CA [ncRDeathDB; PMID 19915607]
- hsa-miR-181a-5p targets the mRNA of PPP3CA [miRTarBase; PMID 23677691]
- Binding partners, no direction known: ABL1 [DOMINO, SPIKE; PMID 17474147]; AKAP5 [HINT, HPRD, HuRI, IntAct, Lit-BM-17, Wang; PMID 22343722, 9765270, 7528941]; ARMT1 [HuRI, IntAct; PMID 32296183]; BCL2 [BioGRID, HPRD, SPIKE; PMID 9109491, 7593193]; C16orf74 [HPRD, HuRI, IntAct, SPIKE; PMID 16189514, 25416956]; FKBP1A [HPRD, SPIKE, Wang; PMID 7543369, 8524402, 16189514]; FKBP8 [HPRD, InnateDB, SPIKE; PMID 12510191, 15757646, 16189514]; GAB2 [NetPath, SPIKE; PMID 18586679]; GRB2 [HINT, IntAct, Lit-BM-17, SPIKE; PMID 12577067, 17474147, 21900206, 17145710]; MYOZ2 [HPRD, SPIKE; PMID 11842093, 16189514]; PLCB1 [KEGG, Wang]; PPIA [HINT, SPIKE; PMID 12218175, 12357034, 16189514]; PPP3CA [HINT, HPRD, NetPath; PMID 17498738, 18384083, 19404396, 22343722, 26248042, 12574411, 18586679]; PPP3R1 [DIP, HINT, HPRD, HuRI, IntAct, Lit-BM-17, SPIKE, Wang; PMID 22343722, 23468591, 24954618, 12218175, 12357034, 17498738, 19896943, 26871637, 27974827, 31375679, 33961781, 37398436, 8524402, 11439183, 25416956, 32296183, 32814053, 26186194, 15865209, 16189514]; PPP3R2 [HINT, HuRI; PMID 33961781]; RCAN2 [BioGRID, HINT, HPRD; PMID 12102656, 33961781, 10861295]; SLC9A1 [ELM, HINT; PMID 31375679]; TNS4 [HINT, HuRI; PMID 33961781]; TRIM72 [BioGRID, HuRI; PMID 35324524]

Intercellular roles and location: intracellular, plasma membrane
NetPath pathways: B cell receptor (BCR); Interleukin-3 (IL-3)